Automatic matches of the figure's words to Homo sapiens gene names (unchecked): IL1B, IFNG, MT-CO2

Caption: Schematic representation of the study. This study suggests a possible mechanism to augment the immunological response on use of Riboflavin with antibiotics, AZM and CIP, which is achieved by enhanced ROS, ensuring enhancement of pathogen clearance and by the antioxidant properties of Riboflavin protection of the host cell is ensured, thus helped in maintaining a balanced redox state in the cell. Riboflavin by its proteasome inhibitory action might down regulates the NF-κβ pathway, thus reducing pro-inflammatory cytokines, nitric oxide and COX2, which on one hand prevent infection and on other hand lowers inflammatory damage
Paper: Riboflavin along with antibiotics balances reactive oxygen species and inflammatory cytokines and controls Staphylococcus aureus infection by boosting murine macrophage function and regulates inflammation. Somrita Dey, et al. J Inflamm (Lond). 2016;13:36. PMC5126841, F9
Pathway figure: Schematic representation of the study
